MMS22 (SGD:S000004312)
Organism: Saccharomyces cerevisiae S288C
Type: Gene Ontology causal activity model

Annotated activities:
- MMS22 has no recorded molecular function [no data found: GO_REF:0000015]
- MMS22 acts in replication fork processing [mutant phenotype: PMID 18704118]
- MMS22 acts in DNA damage response [mutant phenotype: PMID 20174551]
- MMS22 acts in meiotic sister chromatid segregation [mutant phenotype: PMID 18069899]
- MMS22 acts in recombinational repair [mutant phenotype: PMID 18321796]
- MMS22 acts in double-strand break repair [mutant phenotype: PMID 20174551]
Other statements:
- MMS22 (located in nucleus) [direct assay: PMID 15718301]
- MMS22 (part of Cul8-RING ubiquitin ligase complex) [direct assay: PMID 20139071]